Organism: Escherichia coli O157:H7 (strain EC4115 / EHEC)

Sub-pathway: L-leucine from 3-methyl-2-oxobutanoate
Step 1 of 4: 2-isopropylmalate synthase, gene leuA (ECH74115_0081), UniProt B5YZB0, EC 2.3.3.13
  3-methyl-2-oxobutanoate + acetyl-CoA + H2O = (2S)-2-isopropylmalate + CoA + H(+) [RHEA:21524]
  Cofactors: Mn(2+)
  Location: Cytoplasm
  Function: Catalyzes the condensation of the acetyl group of acetyl-CoA with 3-methyl-2-oxobutanoate (2-ketoisovalerate) to form 3-carboxy-3-hydroxy-4-methylpentanoate (2-isopropylmalate).
  Evidence for the pathway: by sequence model
Step 2 of 4: 3-isopropylmalate dehydratase large subunit, gene leuC (ECH74115_0079), UniProt B5YZA8, EC 4.2.1.33
  (2R,3S)-3-isopropylmalate = (2S)-2-isopropylmalate [RHEA:32287]
  Cofactors: [4Fe-4S] cluster
  Evidence for the pathway: by sequence model
Step 2 of 4: 3-isopropylmalate dehydratase small subunit, gene leuD (ECH74115_0078), UniProt B5YZA7, EC 4.2.1.33
  (2R,3S)-3-isopropylmalate = (2S)-2-isopropylmalate [RHEA:32287]
  Evidence for the pathway: by sequence model

Pathway: L-leucine biosynthesis (amino-acid biosynthesis) in Escherichia coli O157:H7 (strain EC4115 / EHEC).
